SARM1-mediated signaling in C
Toll-like receptors as developmental tools that regulate neurogenesis during development: an update. Boaz Barak, et al. Front Neurosci. 2014;8:272. PMC4148028, F3

SARM1-mediated signaling in C. elegans and humans. In C. elegans, Sarm1/Tir-1 has been shown to regulate left–right asymmetric expression of odorant receptor genes in olfactory neurons via association with Unc43 (homolog to the mammalian CamKII), which leads to downstream activation of the NSY/MKK/JNK signaling pathway. In mammals, Sarm1 was shown to play multiple roles in controlling neuronal morphology. Sarm1 physically interacts with transmembrane heparan sulfate proteoglycan syndecan-2 (Sdc2) and mediates the function of Sdc2 to control dendritic arborization. In addition, Sarm1 also regulates microtubule stability, establishment of neuronal polarity and axonal outgrowth. These functions are likely mediated through the MKK4/JNK pathway.

Possible Caenorhabditis elegans genes, matched automatically to the figure's text: unc-43, tir-1, sdc-2, mkk-4
